# S-adenosyl-L-methionine:dTDP-4-amino-2,3,4,6-tetradeoxy-alpha-D-erythro-hexopyranose N-methyltransferase
KEGG reaction R11452

Equation:
S-Adenosyl-L-methionine + dTDP-4-amino-2,3,4,6-tetradeoxy-D-glucose <=> S-Adenosyl-L-homocysteine + dTDP-4-(methylamino)-2,3,4,6-tetradeoxy-D-glucose

Compounds:
- S-Adenosyl-L-methionine (C00019, C15H22N6O5S)
- S-Adenosyl-L-homocysteine (C00021, C14H20N6O5S)
- dTDP-4-amino-2,3,4,6-tetradeoxy-D-glucose (C18033, C16H27N3O12P2)
- dTDP-4-(methylamino)-2,3,4,6-tetradeoxy-D-glucose (C21395, C17H29N3O12P2)

Substrate-product pairs:
- dTDP-4-amino-2,3,4,6-tetradeoxy-D-glucose / dTDP-4-(methylamino)-2,3,4,6-tetradeoxy-D-glucose (RC02262)

Enzymes:
- dTDP-4-amino-2,3,4,6-tetradeoxy-D-glucose N,N-dimethyltransferase (EC 2.1.1.324)

Orthologs:
- dTDP-4-amino-2,3,4,6-tetradeoxy-D-glucose N,N-dimethyltransferase (spnS, K13330)

Comment:
- the first step of two-step reaction (see R08932, 11452+R11453)

Cross-references:
- RHEA: 49155
